# Vorapaxar
KEGG drug group DG01349

Class:
  Blood modifier agent
  DG01950  Antithrombotic agent
  DG01712  Antiplatelet agent
  Metabolizing enzyme substrate
  DG02954  CYP2J2 substrate
  DG01633  CYP3A/CYP3A4 substrate
  DG02913  CYP3A4 substrate

Members:
  D09765  Vorapaxar (USAN/INN)
  D09766  Vorapaxar sulfate (JAN/USAN)

Comment:
  ATC code: B01AC26
